Causal activity model. Organism: Homo sapiens.

1. receptor ligand activity, enabled by ANGPT2 [direct assay: PMID 17054925]
   input: TEK [PMID 17054925]
   part of: Tie signaling pathway (part of angiogenesis) [PMID 15284220]
   directly negatively regulates (-) step 2 (TEK transmembrane receptor protein kinase activity) [direct assay: PMID 17054925]
2. transmembrane receptor protein kinase activity, enabled by TEK [direct assay: PMID 16895971]
   occurs in: plasma membrane (part of blood vessel endothelial cell) [PMID 16895971]
   part of: Tie signaling pathway (part of angiogenesis) [PMID 17054925]
   indirectly negatively regulates (-) step 3 (AKT1 protein serine/threonine kinase activity) [direct assay: PMID 17054925]
3. protein serine/threonine kinase activity, enabled by AKT1 [direct assay: PMID 10983986]
   part of: phosphatidylinositol 3-kinase/protein kinase B signal transduction [PMID 28147277]

Gene products: AKT1, ANGPT2, TEK

Model: ANGPT2 does not promote angiogenesis via TIE2 signaling in differentiated blood vessel endothelial cells (i.e.humbelical vein endothelial cells HUVEC) (Human)